MNXR172463: reaction in the MetaNetX namespace

Reaction: 3-O-beta-D-Glucopyranosyl-sn-1,2-dioleoylglycerol (MNXM1099925) + UDP (MNXM1102128) = UDP-alpha-D-glucose (MNXM1364019) + Dioleoylglycerol (MNXM728563)
Not balanced or not checked.
Compounds:
- 3-O-beta-D-Glucopyranosyl-sn-1,2-dioleoylglycerol (MNXM1099925; sabiorkM:30489)
- UDP (MNXM1102128; chebi:58223), C9H11N2O12P2, charge -3, SMILES O=C1C=CN([C@@H]2O[C@H](COP(=O)([O-])OP(=O)([O-])[O-])[C@@H](O)[C@H]2O)C(=O)N1
- UDP-alpha-D-glucose (MNXM1364019; chebi:58885), C15H22N2O17P2, charge -2, SMILES O=C1C=CN([C@@H]2O[C@H](COP(=O)([O-])OP(=O)([O-])O[C@H]3O[C@H](CO)[C@@H](O)[C@H](O)[C@H]3O)[C@@H](O)[C@H]2O)C(=O)N1
- Dioleoylglycerol (MNXM728563; sabiorkM:25156)
EC numbers: 2.4.1

The same reaction in each source database:
- SABIO-RK 14627: UDPglucose + Dioleoylglycerol = UDP + 3-O-beta-D-Glucopyranosyl-sn-1,2-dioleoylglycerol
